L-valine biosynthesis

Organism: Saccharomyces cerevisiae S288C
Source: YeastPathways SGD 22.5

Steps:
1. H+ + 2 pyruvate => (S)-2-acetolactate + CO2 (EC 2.2.1.6; ACETOLACTSYN-RXN)
   enzyme: acetolactate synthase, encoded by ILV2 (YMR108W) + ILV6 (YCL009C)
2. (S)-2-acetolactate + NADPH + H+ => (2R)-2,3-dihydroxy-3-methylbutanoate + NADP+ (EC 1.1.1.86; ACETOLACTREDUCTOISOM-RXN)
   enzyme: acetohydroxyacid reductoisomerase, encoded by ILV5 (YLR355C)
3. (2R)-2,3-dihydroxy-3-methylbutanoate => 3-methyl-2-oxobutanoate + H2O (EC 4.2.1.9; DIHYDROXYISOVALDEHYDRAT-RXN)
   enzyme: dihydroxy-acid dehydratase, encoded by ILV3 (YJR016C)
4. L-glutamate + 3-methyl-2-oxobutanoate <=> L-valine + 2-oxoglutarate (EC 2.6.1.42; BRANCHED-CHAINAMINOTRANSFERVAL-RXN)
   enzyme: branched-chain amino acid transaminase, encoded by BAT2 (YJR148W); evidence: PMID 8798704, 10989445, 8702755
   enzyme: L-valine:2-oxoglutarate aminotransferase, encoded by BAT1 (YHR208W); evidence: experimental, PMID 8798704, 8702755

Genes (6): ILV2, ILV6, ILV5, ILV3, BAT2, BAT1

Identifier: VALSYN-PWY
Pathway class: L-valine Biosynthesis
Part of: superpathway of branched chain amino acid biosynthesis
Linked pathways: pyruvate -> glycolysis I (from glucose 6-phosphate); 3-methyl-2-oxobutanoate -> pantothenate and coenzyme A biosynthesis -> L-leucine biosynthesis
Evidence: experimental
References: PMID 3289762
